Pathway figure: Schematic highlights differences in physiological regulation related to growth-associated and stress-related traits across environmental gradients
Paper: Physiological Responses of Dominant Alpine Plant Species to Environmental Gradients on the Tibetan Plateau. Xiaotong Liu, et al. Plants (Basel). 2026 Mar;15(5). PMC12987132, F5

Caption: The schematic highlights differences in physiological regulation related to growth-associated and stress-related traits across environmental gradients. (a) Carex parvula, (b) Carex moorcroftii, and (c) Poa litwinowiana. Each species exhibits distinct regulatory patterns along the stress–growth trade-off continuum under combined warming and drought conditions. The diagram highlights three major physiological pathways: ROS scavenging, osmotic adjustment, and hormonal signaling. Within each pathway, the numbers in parentheses (e.g., (1), (2)) represent the number of response indicators (e.g., proline, soluble sugars, specific hormones, antioxidant enzymes) whose variation is predominantly explained by temperature (green arrows) or precipitation (yellow arrows), based on sensitivity analysis. Arrows represent directional responses to environmental drivers, with green pathways primarily induced by warming and yellow pathways by drought
